Methylenetetrahydrofolate Reductase Deficiency (MTHFRD) (SMP0000543, PW000519)

Organism: Homo sapiens
Category: Metabolite Pathway / Disease

Description
Methylenetetrahydrofolate reductase deficiency (MTHFRD; Homocystinuria due to defect of n(5,10)-methylene THF deficiency) is caused by a defect in the MTHFR gene which codes for methylenetetrahydrofolate reductase. Methylenetetrahydrofolate reductase catalyzes the conversion of 5,10-methylenetetrahydrofolate to 5-methyltetrahydrofolate, a co-substrate for homocysteine remethylation to methionine. A defect in this enzyme results in accumulation of homocysteine and methionine in both plasma and urine. Some of the symptoms and signs include mental retardation, withdrawal, hallucinations, delusions, muscle weakness. Some patients remain asymptomatic until adulthood.

Reactions
1. 5-Formiminotetrahydrofolic acid <=> Ammonia + 5,10-Methenyltetrahydrofolic acid; catalysed by Formimidoyltransferase-cyclodeaminase (FTCD); in Cytoplasm
2. 5,10-Methenyltetrahydrofolic acid + NADPH <=> 5,10-Methylene-THF + NADP; catalysed by C-1-tetrahydrofolate synthase, cytoplasmic (MTHFD1); in Cytoplasm
3. 5,10-Methylene-THF + NADH => 5-Methyltetrahydrofolic acid + NAD; catalysed by Methylenetetrahydrofolate reductase (MTHFR); EC 1.5.1.20; in Cytoplasm
4. 5,10-Methenyltetrahydrofolic acid + NADH <=> NAD + 5,10-Methylene-THF; catalysed by Bifunctional methylenetetrahydrofolate dehydrogenase/cyclohydrolase, mitochondrial (MTHFD2); in Mitochondrion
5. Adenosine triphosphate + N5-Formyl-THF => 5,10-Methenyltetrahydrofolic acid + Adenosine diphosphate + Phosphate; catalysed by 5-formyltetrahydrofolate cyclo-ligase (MTHFS); EC 6.3.3.2; in Cytoplasm
6. Transport: Folic acid [Extracellular Space] => Folic acid [Cytoplasm]; transporter: Proton-coupled folate transporter (SLC46A1)
7. Transport: Tetrahydrofolic acid [Cytoplasm] => Tetrahydrofolic acid [Mitochondrion]
8. Formic acid [Mitochondrion] + Adenosine triphosphate [Mitochondrion] + Tetrahydrofolic acid [Cytoplasm] => Adenosine diphosphate [Mitochondrion] + Phosphate [Mitochondrion] + 10-Formyltetrahydrofolate [Cytoplasm]; catalysed by Monofunctional C1-tetrahydrofolate synthase, mitochondrial (MTHFD1L) in Mitochondrion, C-1-tetrahydrofolate synthase, cytoplasmic (MTHFD1) in Cytoplasm
9. Hydrogen Ion [Cytoplasm] + 10-Formyltetrahydrofolate [Cytoplasm] <=> Water [Mitochondrion] + 5,10-Methenyltetrahydrofolic acid [Cytoplasm]; catalysed by Bifunctional methylenetetrahydrofolate dehydrogenase/cyclohydrolase, mitochondrial (MTHFD2) in Mitochondrion, C-1-tetrahydrofolate synthase, cytoplasmic (MTHFD1) in Cytoplasm
10. Water + 10-Formyltetrahydrofolate + NADP => Carbon dioxide + Tetrahydrofolic acid + NADPH; catalysed by Cytosolic 10-formyltetrahydrofolate dehydrogenase (ALDH1L1); EC 1.5.1.6; in Cytoplasm
11. Tetrahydrofolic acid + NADP <=> NADPH + Dihydrofolic acid; catalysed by Dihydrofolate reductase (DHFR); EC 1.5.1.3; in Cytoplasm
12. Dihydrofolic acid + NADP <=> Folic acid + NADPH; catalysed by Dihydrofolate reductase (DHFR); EC 1.5.1.3; in Cytoplasm
13. L-Methionyl-tRNA(Met) + 10-Formyltetrahydrofolate => N-formylmethionyl-tRNA(fMet) + Tetrahydrofolic acid; catalysed by Methionyl-tRNA formyltransferase, mitochondrial (MTFMT); EC 2.1.2.9; in Mitochondrion
14. Adenosine triphosphate + L-Glutamic acid + Tetrahydrofolic acid => Adenosine diphosphate + Phosphate + Tetrahydrofolyl-[Glu](2); catalysed by Folylpolyglutamate synthase, mitochondrial (FPGS); EC 6.3.2.17; in Cytoplasm
15. Adenosine triphosphate + L-Glutamic acid + Tetrahydrofolyl-[Glu](2) => Tetrahydrofolyl-[Glu](n) + Adenosine diphosphate + Phosphate; catalysed by Folylpolyglutamate synthase, mitochondrial (FPGS); EC 6.3.2.17; in Cytoplasm
16. Water + Tetrahydrofolyl-[Glu](n) => L-Glutamic acid + Tetrahydrofolyl-[Glu](2); catalysed by Gamma-glutamyl hydrolase (GGH); EC 3.4.19.9; in Lysosome
17. N5-Formyl-THF + L-Glutamic acid => N-Formyl-L-glutamic acid + Tetrahydrofolic acid; catalysed by Formimidoyltransferase-cyclodeaminase (FTCD); in Cytoplasm

Linked pathways
Glutamate Metabolism (SMP0000072) via L-Glutamic acid; Methionine Metabolism (SMP0000033) via Tetrahydrofolic acid, 5-Methyltetrahydrofolic acid; Histidine Metabolism (SMP0000044) via 5-Formiminotetrahydrofolic acid, Tetrahydrofolic acid; Pyrimidine Metabolism (SMP0000046) via Dihydrofolic acid, 5,10-Methylene-THF; Purine Metabolism (SMP0000050) via Tetrahydrofolic acid, 10-Formyltetrahydrofolate; Glycine and Serine Metabolism (SMP0000004) via Tetrahydrofolic acid, 5,10-Methylene-THF

Proteins
Folylpolyglutamate synthase, mitochondrial (FPGS, Q05932); Bifunctional methylenetetrahydrofolate dehydrogenase/cyclohydrolase, mitochondrial (MTHFD2, P13995); C-1-tetrahydrofolate synthase, cytoplasmic (MTHFD1, P11586); Methionyl-tRNA formyltransferase, mitochondrial (MTFMT, Q96DP5); Monofunctional C1-tetrahydrofolate synthase, mitochondrial (MTHFD1L, Q6UB35); Cytosolic 10-formyltetrahydrofolate dehydrogenase (ALDH1L1, O75891); Formimidoyltransferase-cyclodeaminase (FTCD, O95954); 5-formyltetrahydrofolate cyclo-ligase (MTHFS, P49914); Gamma-glutamyl hydrolase (GGH, Q92820); Dihydrofolate reductase (DHFR, P00374); Proton-coupled folate transporter (SLC46A1, Q96NT5); Methylenetetrahydrofolate reductase (MTHFR, P42898)

Metabolites
10-Formyltetrahydrofolate; 5,10-Methenyltetrahydrofolic acid; 5,10-Methylene-THF; 5-Formiminotetrahydrofolic acid; 5-Methyltetrahydrofolic acid; Adenosine diphosphate; Adenosine triphosphate; Ammonia; Carbon dioxide; Dihydrofolic acid; Folic acid; Formic acid; Hydrogen Ion; L-Glutamic acid; N-Formyl-L-glutamic acid; N5-Formyl-THF; NAD; NADH; NADP; NADPH; Phosphate; Tetrahydrofolic acid; Tetrahydrofolyl-[Glu](2); Tetrahydrofolyl-[Glu](n); Water

References
PMID 11181567, PMID 7825569, PMID 7647779, PMID 8940272, PMID 10961793, PMID 28520345, PMID 20814827, PMID 21876184, PMID 6323448, PMID 6687716, PMID 21813566, PMID 3053686, PMID 14702039, PMID 17974005